APRT (Homo sapiens): relations recorded in Recon X
Pathway Commons derived these pairs by rule from the database's reactions. Any PMIDs belong to those reactions, and may not test the pair.

APRT catalyses a step that follows the step catalysed by ADH1A [PMID 6014, 20958, 2296157, 4383524, 4391087, 7107625 and 5 more]; ADH1B [PMID 6014, 20958, 2296157, 4383524, 4391087, 7107625 and 5 more]; ADH1C [PMID 6014, 20958, 2296157, 4383524, 4391087, 7107625 and 5 more]; ADH4 [PMID 6014, 20958, 2296157, 4383524, 4391087, 7107625 and 5 more]; ADH5 [PMID 6014, 20958, 2296157, 4383524, 4391087, 7107625 and 5 more]; ADH6 [PMID 6014, 20958, 2296157, 4383524, 4391087, 7107625 and 5 more]; ADH7 [PMID 6014, 20958, 2296157, 4383524, 4391087, 7107625 and 5 more]; ADHFE1 [PMID 6014, 20958, 2296157, 4383524, 4391087, 7107625 and 5 more]; AOC3 [PMID 6014, 20958, 4383524, 4391087, 7107625, 7107626 and 5 more]; CYB5D1 [PMID 6014, 20958, 4383524, 4391087, 7107625, 7107626 and 4 more]; CYP2E1 [PMID 6014, 20958, 1537826, 4383524, 4391087, 7107625 and 6 more]; GPT [PMID 6014, 20958, 4383524, 4391087, 7107625, 7107626 and 4 more]; GPT2 [PMID 6014, 20958, 4383524, 4391087, 7107625, 7107626 and 4 more]; LDHA [PMID 6014, 20958, 2440048, 4383524, 4391087, 7107625 and 6 more]; LDHAL6A [PMID 6014, 20958, 2440048, 4383524, 4391087, 7107625 and 6 more]; LDHAL6B [PMID 6014, 20958, 2440048, 4383524, 4391087, 7107625 and 6 more]; LDHB [PMID 6014, 20958, 2440048, 4383524, 4391087, 7107625 and 6 more]; LDHD [PMID 6014, 20958, 4383524, 4391087, 7107625, 7107626 and 5 more]; ME1 [PMID 6014, 20958, 1993674, 4383524, 4391087, 7107625 and 4 more]; MPST [PMID 6014, 20958, 4383524, 4391087, 4828222, 7107625 and 4 more]; MTAP [PMID 457664, 865583, 1746557, 2543672, 3091600, 3343350 and 10 more]; NME1 [PMID 6014, 20958, 4383524, 4391087, 7107625, 7107626 and 5 more]; NME1-NME2 [PMID 6014, 20958, 4383524, 4391087, 7107625, 7107626 and 5 more]; NME2 [PMID 6014, 20958, 4383524, 4391087, 7107625, 7107626 and 5 more]; NME3 [PMID 6014, 20958, 4383524, 4391087, 7107625, 7107626 and 5 more].
APRT catalyses a step that follows the step catalysed by NME4 [PMID 6014, 20958, 4383524, 4391087, 7107625, 7107626 and 5 more]; NME5 [PMID 6014, 20958, 4383524, 4391087, 7107625, 7107626 and 5 more]; NME6 [PMID 6014, 20958, 4383524, 4391087, 7107625, 7107626 and 5 more]; NME7 [PMID 6014, 20958, 4383524, 4391087, 7107625, 7107626 and 5 more]; PKLR [PMID 6014, 20958, 4383524, 4391087, 7107625, 7107626 and 5 more]; PKM [PMID 6014, 20958, 4383524, 4391087, 7107625, 7107626 and 5 more]; PNP [PMID 6087295, 9305963, 14674717, 15196008]; PRPS1 [PMID 457664, 865583, 1746557, 3343350, 4328836, 7056730 and 6 more]; PRPS2 [PMID 457664, 865583, 1746557, 3343350, 4328836, 7056730 and 6 more]; PTGR3 [PMID 6014, 20958, 2296157, 4383524, 4391087, 7107625 and 5 more]; SLC16A3 [PMID 6014, 20958, 4383524, 4391087, 7107625, 7107626 and 13 more]; SLC16A7 [PMID 6014, 20958, 4383524, 4391087, 7107625, 7107626 and 14 more]; SLC29A2 [PMID 12006583, 12838422, 14674717, 15196008]; SLC29A3 [PMID 2925670, 12838422, 14674717, 15196008, 15701636]; SLC7A6 [PMID 6014, 20958, 4383524, 4391087, 7107625, 7107626 and 4 more]; SLC7A9 [PMID 6014, 20958, 4383524, 4391087, 7107625, 7107626 and 4 more]; TMEM54 [PMID 6014, 20958, 4383524, 4391087, 7107625, 7107626 and 3 more]; UEVLD [PMID 6014, 20958, 2440048, 4383524, 4391087, 7107625 and 6 more].
APRT catalyses a step that precedes the step catalysed by AACS [PMID 12623130, 14674717, 15196008]; ACSL1 [PMID 14674717, 15196008, 15292367]; ACSL3 [PMID 14674717, 15196008, 15292367]; ACSL4 [PMID 14674717, 15196008, 15292367]; ADH1A [PMID 6014, 20958, 2296157, 4383524, 4391087, 7107625 and 7 more]; ADH1B [PMID 6014, 20958, 2296157, 4383524, 4391087, 7107625 and 7 more]; ADH1C [PMID 6014, 20958, 2296157, 4383524, 4391087, 7107625 and 7 more]; ADH4 [PMID 6014, 20958, 2296157, 4383524, 4391087, 7107625 and 7 more]; ADH5 [PMID 6014, 20958, 2296157, 4383524, 4391087, 7107625 and 7 more]; ADH6 [PMID 6014, 20958, 2296157, 4383524, 4391087, 7107625 and 7 more]; ADH7 [PMID 6014, 20958, 2296157, 4383524, 4391087, 7107625 and 7 more]; ADHFE1 [PMID 6014, 20958, 2296157, 4383524, 4391087, 7107625 and 7 more]; AK1 [PMID 7056730, 14674717, 15196008]; AK5 [PMID 7056730, 9434148, 10215863, 14674717, 15196008]; AK7 [PMID 7056730, 14674717, 15196008]; AKR1A1 [PMID 6014, 20958, 1537826, 4383524, 4391087, 7107625 and 6 more]; AKR1B1 [PMID 6014, 20958, 1537826, 4383524, 4391087, 7107625 and 6 more]; AKR7A2 [PMID 6014, 20958, 1537826, 2296157, 4383524, 4391087 and 8 more]; ALDH1A3 [PMID 11579996, 11946484, 14674717, 15196008]; ALDH3A1 [PMID 11579996, 11946484, 14674717, 15196008]; ALDH3B1 [PMID 11579996, 11946484, 14674717, 15196008]; ALDH3B2 [PMID 11579996, 11946484, 14674717, 15196008]; AMPD1 [PMID 457664, 1400401, 1429593, 2345176, 7056730, 9857047 and 3 more]; AMPD2 [PMID 457664, 1400401, 1429593, 2345176, 7056730, 7646062 and 5 more]; AMPD3 [PMID 457664, 1400401, 1429593, 2345176, 7056730, 9857047 and 3 more].
APRT catalyses a step that precedes the step catalysed by BAAT [PMID 11980911, 14674717, 15196008]; CAD [PMID 6014, 20958, 4383524, 4391087, 6469715, 7107625 and 5 more]; FASN [PMID 9759482, 14598172, 14674717, 15196008, 18406340]; GLO1 [PMID 6014, 20958, 4383524, 4391087, 7107625, 7107626 and 5 more]; GPD2 [PMID 1924964, 2009071, 2884217, 7341659, 10843999, 14674717 and 1 more]; GPT [PMID 6014, 20958, 4383524, 4391087, 7107625, 7107626 and 4 more]; GPT2 [PMID 6014, 20958, 4383524, 4391087, 7107625, 7107626 and 4 more]; LDHA [PMID 6014, 20958, 2440048, 4383524, 4391087, 7107625 and 6 more]; LDHAL6A [PMID 6014, 20958, 2440048, 4383524, 4391087, 7107625 and 6 more]; LDHAL6B [PMID 6014, 20958, 2440048, 4383524, 4391087, 7107625 and 6 more]; LDHB [PMID 6014, 20958, 2440048, 4383524, 4391087, 7107625 and 6 more]; LDHD [PMID 6014, 20958, 4383524, 4391087, 7107625, 7107626 and 5 more]; LEFTY1 [PMID 438652, 6173037, 10749848, 10884298, 14674717, 15026425 and 1 more]; NME1 [PMID 6014, 20958, 1296212, 3003500, 4383524, 4391087 and 12 more]; NME1-NME2 [PMID 6014, 20958, 1296212, 3003500, 4383524, 4391087 and 12 more]; NME2 [PMID 6014, 20958, 1296212, 3003500, 4383524, 4391087 and 12 more]; NME3 [PMID 6014, 20958, 1296212, 3003500, 4383524, 4391087 and 12 more]; NME4 [PMID 6014, 20958, 1296212, 3003500, 4383524, 4391087 and 12 more]; NME5 [PMID 6014, 20958, 1296212, 3003500, 4383524, 4391087 and 12 more]; NME6 [PMID 6014, 20958, 1296212, 3003500, 4383524, 4391087 and 12 more]; NME7 [PMID 6014, 20958, 1296212, 3003500, 4383524, 4391087 and 12 more]; NT5C2 [PMID 7056730, 11133996, 14674717, 15196008]; OXSM [PMID 9759482, 14598172, 14674717, 15196008, 18406340]; PKLR [PMID 6014, 20958, 1296212, 3003500, 4383524, 4391087 and 12 more]; PKM [PMID 6014, 20958, 1296212, 3003500, 4383524, 4391087 and 12 more].
APRT catalyses a step that precedes the step catalysed by PRPS1 [PMID 14674717, 15196008]; PRPS2 [PMID 14674717, 15196008]; PTGR3 [PMID 6014, 20958, 2296157, 4383524, 4391087, 7107625 and 7 more]; PYCR1 [PMID 438652, 6173037, 10749848, 10884298, 14674717, 15026425 and 1 more]; PYCR2 [PMID 438652, 6173037, 10749848, 10884298, 14674717, 15026425 and 1 more]; PYCR3 [PMID 438652, 6173037, 10749848, 10884298, 14674717, 15026425 and 1 more]; SLC16A3 [PMID 6014, 20958, 4383524, 4391087, 7107625, 7107626 and 13 more]; SLC16A7 [PMID 6014, 20958, 4383524, 4391087, 7107625, 7107626 and 14 more]; SLC27A2 [PMID 14674717, 15196008]; SLC7A6 [PMID 6014, 20958, 4383524, 4391087, 7107625, 7107626 and 4 more]; SLC7A9 [PMID 6014, 20958, 4383524, 4391087, 7107625, 7107626 and 4 more]; UEVLD [PMID 6014, 20958, 2440048, 4383524, 4391087, 7107625 and 6 more].
APRT controls consumption of 5-O-phosphonato-alpha-D-ribofuranosyl diphosphate(5-) [PMID 457664, 865583, 1746557, 3343350, 7056730, 7915931 and 4 more]; adenine [PMID 457664, 865583, 1746557, 3343350, 7056730, 7915931 and 4 more]; methylglyoxal [PMID 6014, 20958, 4383524, 4391087, 7107625, 7107626 and 3 more]; pyruvate [PMID 6014, 20958, 4383524, 4391087, 7107625, 7107626 and 3 more].
APRT controls production of adenosine 5'-monophosphate [PMID 14674717, 15196008]; methylglyoxal [PMID 6014, 20958, 4383524, 4391087, 7107625, 7107626 and 3 more]; pyruvate [PMID 6014, 20958, 4383524, 4391087, 7107625, 7107626 and 3 more].